glycerol-3-phosphate O-acyltransferase 3/4
KEGG ortholog K13506
Symbol: GPAT3_4, AGPAT9, AGPAT6
EC: 2.3.1.15

Reactions catalysed
- sn-Glycerol 3-phosphate + Acyl-CoA <=> 1-Acyl-sn-glycerol 3-phosphate + CoA (R00851)
- Acyl-[acyl-carrier protein] + sn-Glycerol 3-phosphate <=> 1-Acyl-sn-glycerol 3-phosphate + Acyl-carrier protein (R09380)

Pathways
- Glycerolipid metabolism (map00561)
- Glycerophospholipid metabolism (map00564)
- Metabolic pathways (map01100)
- Biosynthesis of secondary metabolites (map01110)

Modules
- Triacylglycerol biosynthesis (M00089)

Functional classification
- KEGG Orthology (KO) > Brite Hierarchies > Protein families: metabolism > Lipid biosynthesis proteins
- Enzymes > 2. Transferases > 2.3  Acyltransferases > 2.3.1  Transferring groups other than aminoacyl groups > 2.3.1.15  glycerol-3-phosphate 1-O-acyltransferase
- Lipid biosynthesis proteins > Phospholipid acyltransferase > GPAT

Genes in model organisms
- Homo sapiens (human): GPAT4, GPAT3
- Mus musculus (house mouse): Gpat4, Gpat3
- Drosophila melanogaster (fruit fly): CG15450, Gpat4
- Caenorhabditis elegans (nematode): acl-4, acl-5
- Arabidopsis thaliana (thale cress): GPAT9
- Rattus norvegicus (rat): Gpat4, Gpat3
- Danio rerio (zebrafish): gpat3, agpat9l, gpat4
- Oryza sativa japonica (Japanese rice): 4343455

Cross-references
- GO: 0004366

References
- Cao J et al. Molecular identification of microsomal acyl-CoA:glycerol-3-phosphate acyltransferase, a key enzyme in de novo triacylglycerol synthesis. Proc Natl Acad Sci U S A 103:19695-700 (2006) doi:10.1073/pnas.0609140103
- Chen YQ et al. AGPAT6 is a novel microsomal glycerol-3-phosphate acyltransferase. J Biol Chem 283:10048-57 (2008) doi:10.1074/jbc.M708151200
